Organism: Escherichia coli K-12

Components:
- hypE (Carbamoyl dehydratase HypE, UniProt P24193)
- hypF (Carbamoyltransferase HypF, UniProt P30131)

Comment: Interaction required carbamoyl phosphate in the reaction mixture
EC: 4.2.1, 6.2
Rhea reactions: RHEA:55644, RHEA:55636
Evidence: physical interaction evidence used in manual assertion (ECO:0000353); intact:EBI-25406660

Complex: HypEF Ni-hydrogenase maturation complex
Complex Portal accession: CPX-5281

Required for the synthesis of the NiFe(CN)2(CO)bimetallic cofactor present in the active site of [NiFe]-hydrogenases (CPX-281, CPX-282, CPX-317). HypEF catalyses the ATP-dependent transfer of the carbamoyl moiety from carbamoylphosphate to HypE to generate the thiocarboximide via a carbamoyl adenylate intermediate, The thiocarboximide is then dehydrated to form the thiocyanate.

Properties: Structural studies in other organisms suggest that the catalytic cysteine of hypE points towards carbamoyl adenylate at the nucleotide–binding domain of hypF

Gene Ontology: protein-containing complex assembly (GO:0065003); carbon-oxygen lyase activity (GO:0016835); ATPase activity (GO:0016887); ATPase complex (GO:1904949)